Text mining of the figure suggests these Homo sapiens genes: CD4, IGF1, CCL2, STAT3

Caption: In obesity, enlarged adipocytes secrete pro-inflammatory adipokines such as leptin, TNF-α, CCl-2 and IL-6 and localy induce an M1 macrophage phenotype. In addition to macrophages mast- and T-cells infiltrate adipose tissue in obesity and aggravate an inflammatory state. The adipose tissue-derived inflammatory mediators also exert their effects systemically and may activate inflammatory pathways such as NF-kB and STAT3 pathway in pre malignant and malignant cells and promote a microenvironment favorable for tumorigenesis.
Paper: Targeting Inflammation in Cancer Prevention and Therapy. Jelena Todoric, et al. Cancer Prev Res (Phila). ;9(12):895-905. PMC5142754, F1
Pathway figure: Targeting Inflammation in Cancer Prevention and Therapy
